Reactive Oxygen Species and Metabolism in Leukemia: A Dangerous Liaison
Reactive Oxygen Species and Metabolism in Leukemia: A Dangerous Liaison. Marta Romo-González, et al. Front Immunol. 2022;13:889875. PMC9218220, F3

Overview of the interrelationship between ROS and metabolic enzymes. Here we present the main ROS-producing systems, as well as the metabolic enzymes whose activity is modified by direct oxidation (see text for details). Brown arrows mean ROS production; red arrows mean inhibition; green arrows mean activation of target. 1,3-BPG, 1,3-bisphosphoglycerate; 3-PG, 3-phosphoglycerate; Cit C, cytochrome C; DHAP, dihydroxyacetone phosphate; F-1,6-BP, fructose-1,6-bisphosphate; F-6-P, fructose-6-phosphate; G-3-P, glyceraldehyde-3-phosphate; GAPDH, glyceraldehyde-3-phosphate dehydrogenase; Glc-6-P, glucose-6-phosphate; IDH, isocitrate dehydrogenase; α-KG, α-ketoglutarate; KGDH, α-ketoglutarate dehydrogenase; mGPDH, mitochondrial α-glycerophosphate dehydrogenase; OAA, oxaloacetate; PDH act, pyruvate dehydrogenase complex active; PDH inact, pyruvate dehydrogenase complex inactive; PDK2, pyruvate dehydrogenase kinase 2; PDP, pyruvate dehydrogenase phosphatase; PEP, phosphoenolpyruvate; PFK2, phosphofructokinase 2; PKM2, pyruvate kinase M2; PPP, pentose phosphate pathway; R-5-P, ribose 5-phosphate; ROS, reactive oxygen species; SDH, succinate dehydrogenase; XOD, xanthine oxidoreductase.

Text mining of the figure suggests these Homo sapiens genes: NOX3, NOX1, NOX5, NOX4, DUOX1, DUOX2, GAPDH, PDK2, CIT
Text mining of the figure suggests these Mus musculus genes: Nox3, Nox1, Nox4, Duox1, Duox2, Gapdh, act, Pdk2, Cit
